Pathway figure: Ingenuity pathway analysis showing regulatory relationships among differentially expressed transcripts
Paper: Oxidative Stress, Gene Expression, and Protein Changes Induced in the Human Placenta during Labor. Tereza Cindrova-Davies, et al. Am J Pathol. 2007 Oct;171(4):1168-1179. PMC1988867, Figure 7
Text mining of the figure suggests these Homo sapiens genes: PGF, THBS1, IGFBP5, SPP1, ELK1, CCK, LEP, NFKBIA, FOS, PLAT, SERPINB2, DAB2, GPX3, HSD3B1, LDHA, MT2A, TAF1

Caption: Ingenuity pathway analysis showing regulatory relationships among differentially expressed transcripts. Nodes marked in red indicate transcripts that are increased in prolonged labor relative to CS and those in green, the transcripts that are decreased. Transcripts marked with an asterisk were represented several times in the list of differentially expressed genes, each incidence being derived from a different probe on the microarray. The color intensity reflects the magnitude of the difference. The shape of the symbol denotes the type of protein encoded. Analysis was performed using software from Ingenuity.
